Enzyme: tubulin---tyrosine ligase
EC 6.3.2.25
Class: Ligases > Forming carbon-nitrogen bonds > Acid-D-amino-acid ligases (peptide synthases)
Systematic name: alpha-tubulin:L-tyrosine ligase (ADP-forming)

Reaction:
ATP + detyrosinated alpha-tubulin + L-tyrosine = alpha-tubulin + ADP + phosphate

Reactions in KEGG:
ATP + Detyrosinated alpha-tubulin + L-Tyrosine <=> alpha-Tubulin + ADP + Orthophosphate (R04730)

Substrates:
ATP; detyrosinated alpha-tubulin; L-tyrosine

Products:
alpha-tubulin; ADP; phosphate

Comment:
L-Tyrosine is linked via a peptide bond to the C-terminus of de-tyrosinated alpha-tubulin (des-Tyromega-alpha-tubulin). The enzyme is highly specific for alpha-tubulin and moderately specific for ATP and L-tyrosine. L-Phenylalanine and 3,4-dihydroxy-L-phenylalanine are transferred but with higher Km values.

Orthologs:
tubulin---tyrosine ligase (TTL, K06047): human TTL; budding yeast PBY1

History:
EC 6.3.2.25 created 1999

References:
Wehland J et al. Isolation and purification of tubulin tyrosine ligase. Methods Enzymol 134:170-9 (1986) PMID:3821560
Rudiger M et al. The carboxy-terminal peptide of detyrosinated alpha tubulin provides a minimal system to study the substrate specificity of tubulin-tyrosine ligase. Eur J Biochem 220:309-20 (1994) PMID:7510228
